GSR (glutathione reductase)
Signalling relations curated in SPIKE. Organism: Homo sapiens.

- Interacts with: PJA1 (IP) [PMID 16169070]